EC 3.4.22.2: papain (BRENDA) (part 5 of 7)
Reaction: Hydrolysis of proteins with broad specificity for peptide bonds, but preference for an amino acid bearing a large hydrophobic side chain at the P2 position. Does not accept Val in P1'

Variants:
- D158N (clear kinetic and pH depndence differences from the wild-type enzyme); Carica papaya [Menard 1990]
- D72A the mutant undergoes autoactivation at pH 5.0 compared to pH 4.0 for wild-type enzyme. The general proteolytic activity of the D72A mutant remains similar to that of wild-type; Carica papaya [Roy 2018]
- K174R (mutation introduced according to thermostable homologue ervatamin C, unstable); Carica papaya [Choudhury 2010]
- K174R/V32S (mutation introduced according to thermostable homologue ervatamin C, improvement of thermal stability); Carica papaya [Choudhury 2010]
- K174R/V32S/G36S (mutation introduced according to thermostable homologue ervatamin C, improvement of thermal stability); Carica papaya [Choudhury 2010]
- V133A/S205E (change in specificity compared to wild-type enzyme); Carica papaya [Khouri 1991]
- V133A/V157G/S205E (important decrease in activity, change in specificity compared to the wild-type enzyme); Carica papaya [Khouri 1991]

Subunits:
- secondary structure determination of unfolded enzyme and of partially unfolded intermediate in presence of denaturing 1,1,1,3,3,3-hexafluoroisopropanol and 2,2,2-trifluoroethanol at pH 2.0 or pH 7.0, determination by binding to fluorescent 1-anilino-8-sulfonic acid via tryptophan residues, overview; Carica papaya [Naeem 2004]
- the papain prosegment shows a high degree of conformational flexibility, proenzyme structure molecular modeling; Carica papaya [Gutierrez-Gonzalez 2006]
- x * 23406, calculation from amino acid sequence; Carica papaya [Glazer 1971, Mitchell 1970, Brocklehurst 1981]
- x * 23429, calculation from amino acid sequence; Carica papaya [Menard 1998]

Molecular weight:
- during processing of propapain to papain, 2 intermediates are observed in the range of 30-38 kDa at 20 min incubation at 50°C indicating that processing of propapain to papain occurs in a stepwise manner; Carica papaya [Choudhury 2009]
- 20700 Da (enzyme from commercial chymopapain, equilibrium measurement); Carica papaya [Brocklehurst 1981]
- 23000 Da (SDS-PAGE); Carica papaya [Theodorou 2007]
- 23406 Da (x * 23406, calculation from amino acid sequence); Carica papaya [Glazer 1971, Mitchell 1970, Brocklehurst 1981]
- 23429 x * 23429, calculation from amino acid sequence; Carica papaya [Menard 1998]
- 23700 Da (equilibrium sedimentation); Carica papaya [Glazer 1971]
- 23800 Da (enzyme from spray-dried latex, equilibrium measurement); Carica papaya [Brocklehurst 1981]
- 42000 Da (propapain containing respective fusion-tag sequence, determined by SDS-PAGE); Carica papaya [Choudhury 2009]

pH optimum:
- pH-jump kinetics of the prosegment at pH 8 to 3.4; Carica papaya [Gutierrez-Gonzalez 2006]
- processing of propapain to mature papain is triggered by low pH and is stimulated by high temperatures; Carica papaya [Choudhury 2009]
- 3.2 (assay at); Carica papaya [Esti 2013]
- 3.5 (depolymerization of chitosan); Carica papaya [Vishu Kumar 2005]
- 6 (about); Carica papaya [Gul 2006]
- 6 (assay at); Carica papaya [Redzynia 2009]
- 6 (enzyme immobilized on cotton fabric); Carica papaya [Xue 2009]
- 6 (maximum activity of native papain activity); Carica papaya [Xue 2009]
- 6 (optimal pH for free papain); Carica papaya [Alpay 2015]
- 6-6.5; Carica papaya [Skelton 1968b]
- 6.2 (assay at); Carica papaya [Kim 2012]
- 6.3 (20°C); Carica papaya [Cornell 2009]
- 6.4 (assay at); Carica papaya [Theppakorn 2004]
- 6.5 (assay at); Carica papaya [Chalabi 2014]
- 6.5 (free enzyme); Carica papaya [Homaei 2010]
- 6.5 (hydrolysis of casein, soluble enzyme); Carica papaya [Kilara 1977]
- 6.5 (soluble enzyme); Carica papaya [Lei 2004, Homaei 2015]
- 6.6 (assay at); Carica papaya [Gutierrez-Gonzalez 2006]
- 6.8 (assay at); Carica papaya [Bratkovic 2005, Rudakova 2014]
- 6.8 (soluble enzyme); Carica papaya [Zhang 2016]
- 6.9 (optimal pH free papain); Carica papaya [Homaei 2014]
- 7; Carica papaya [Sangeetha 2006]
- 7 (assay at); Carica papaya [Konno 2004]
- 7 (hydrolysis of casein, immobilized enzyme); Carica papaya [Kilara 1977]
- 7 (optimal pH for immobilized papain); Carica papaya [Alpay 2015]
- 7 (soluble enzyme); Carica papaya [Homaei 2017]
- 7.1 (The effect of initial pH and temperature on adsorption capacity for papain on the chitosan-coated nylon composite membranes in Tris-HCl buffer is tested, an optimum point of maximum adsorption capacity obtained as 26.61 mg/g at 39°C, pH 7.05 by fixing 8 mg/ml initial papain concentration. Adsorption capacity of papain increases from 26.61 to 27.85 mg/g when the papain concentration increases from 8 to 11 mg/ml.); Carica papaya [Su 2009]
- 7.2 (hydrolysis of alpha-N-benzoyl-L-Arg ethyl ester, soluble enzyme); Carica papaya [Kilara 1977]
- 7.2 (papain immobilized on hybrid nanoflowers); Carica papaya [Zhang 2016]
- 7.5 (assay at); Carica papaya [Alpay 2015]
- 7.5 (optimal storage stability for the soluble and immobilize enzyme at 5°C); Carica papaya [Kilara 1977]
- 8 (assay at); Carica papaya [Milosevic 2019]
- 8 (enzyme immobilized by covalent attachment on Sepharose 6B activated by using cyanogen bromide); Carica papaya [Homaei 2015]
- 8 (enzyme immobilized on multi-walled carbon nanotubes); Carica papaya [Homaei 2017]
- 8 (enzyme immobilized on sepharose 6B in presence or absence of 200 mM cysteine); Carica papaya [Homaei 2010]
- 8 (immobilized enzyme); Carica papaya [Lei 2004]
- 8.2 (hydrolysis of alpha-N-benzoyl-L-Arg ethyl ester, immobilized enzyme); Carica papaya [Kilara 1977]
- 9 (1,2,4-benzenetricarboxylic-modified and pyromellitic acid-modified enzyme immobilized on cotton fabric); Carica papaya [Xue 2009]
- 9 (assay at); Carica papaya [Homaei 2014]
- 9 (enzyme modified by 1,2,4-benzenetricarboxylic anhydride or pyromellitic anhydride); Carica papaya [Xue 2009]
- 9 (optimal pH immobilized papain); Carica papaya [Homaei 2014]
- 9.5 (hydrolysis of benzyloxycarbonyl-Ala methyl ester); Carica papaya [Groeger 1989]

pH range:
- 3.8-4.5 (conditions for in vitro activation of the refolded propapain to mature papain are determined, the highest rates of activation are observed between pH 3.8 and 4.5, while the rates are greatly reduce at pH higher than 6); Carica papaya [Choudhury 2009]
- 4-12 (pH 4.0: about 55% of maximal activity, pH 12.0: about 45% of maximal activity, enzyme immobilized on multi-walled carbon nanotubes); Carica papaya [Homaei 2017]
- 4-8; Carica papaya [Kim 2012]
- 4-9 (pH 4.0: about 50% of maximal activity, pH 9.0: about 35% of maximal activity, soluble enzyme); Carica papaya [Homaei 2017]
- 4.1-8.5; Carica papaya [Shokhen 2011]
- 5-10 (pH profile of soluble and immobilized enzyme); Carica papaya [Lei 2004]
- 5-8 (pH 5.0: about 70% of maximal activity, pH 8.0: about 85% of maximal activity); Carica papaya [Skelton 1968b]
- 6.2-7.4 (10 min, 37°C); Carica papaya [Diaz-Mochon 2009]
- 6.4-10.2 (pH 6.4: about 85% of maximal activity, pH 10.2: about 70% of maximal activity); Carica papaya [Zhang 2016]
- 6.4-9.4 (pH 6.4: about 85% of maximal activity, pH 9.4: about 50% of maximal activity); Carica papaya [Zhang 2016]

Temperature optimum:
- temperature-dependences of the second-order rate constants of the reaction involving the catalytic site thiol, overview, stopped-flow method; Carica papaya [Gul 2006]
- 20 °C (assay at); Carica papaya [Gutierrez-Gonzalez 2006, Homaei 2014, Alpay 2015]
- 20 °C (pH 6.3); Carica papaya [Cornell 2009]
- 25 °C (assay at); Carica papaya [Konno 2004, Kim 2012, Esti 2013]
- 27 °C (assay at); Carica papaya [Chalabi 2014]
- 30 °C (assay at); Alphacoronavirus, Carica papaya [Chou 2012, Rudakova 2014]
- 37 °C (assay at); Carica papaya [Bratkovic 2005, Diaz-Mochon 2009]
- 37 °C (depolymerization of chitosan); Carica papaya [Vishu Kumar 2005]
- 37 °C (pH 6.2 or pH 7.4, 10 min); Carica papaya [Diaz-Mochon 2009]
- 40 °C; Carica papaya [Skelton 1968b]
- 40 °C (assay at); Carica papaya [Theppakorn 2004]
- 50 °C (wild-type); Carica papaya [Choudhury 2010]
- 55 °C (soluble enzyme); Carica papaya [Homaei 2017, Zhang 2016]
- 60 °C; Carica papaya [Sangeetha 2006]
- 60 °C (Knoevenagel reaction); Carica papaya [Hu 2012]
- 60 °C (free enzyme); Carica papaya [Homaei 2010]
- 60 °C (hydrolysis of casein, soluble and immobilized enzyme); Carica papaya [Kilara 1977]
- 60 °C (mutant K174R/V32S); Carica papaya [Choudhury 2010]
- 60 °C (optimal pH free papain); Carica papaya [Homaei 2014]
- 60 °C (optimal temperature); Carica papaya [Kim 2012]
- 60 °C (soluble enzyme); Carica papaya [Homaei 2015]
- 65 °C (hydrolysis of alpha-N-benzoyl-L-Arg ethyl ester, soluble enzyme); Carica papaya [Kilara 1977]
- 65 °C (mutant K174R/V32S/G36S); Carica papaya [Choudhury 2010]
- 65 °C (soluble enzyme); Carica papaya [Lei 2004]
- 70 °C (enzyme immobilized on multi-walled carbon nanotubes); Carica papaya [Homaei 2017]
- 70 °C (optimal pH immobilized papain); Carica papaya [Homaei 2014]
- 70 °C (papain immobilized on hybrid nanoflowers); Carica papaya [Zhang 2016]
- 75 °C (hydrolysis of alpha-N-benzoyl-L-Arg ethyl ester, immobilized enzyme); Carica papaya [Kilara 1977]
- 75 °C (optimal temperature for both free an immobilzed papain); Carica papaya [Alpay 2015]
- 80 °C (enzyme immobilized by covalent attachment on Sepharose 6B activated by using cyanogen bromide); Carica papaya [Homaei 2015]
- 80 °C (enzyme immobilized on sepharose 6B in presence or absence of 200 mM cysteine); Carica papaya [Homaei 2010]
- 80 °C (immobilized enzyme); Carica papaya [Lei 2004]
- 80 °C (the activity of immobilized pyromellitic papain has a vital peak at 80°C, which may be attributed largely to the particular enzyme structure); Carica papaya [Xue 2009]
- 80 °C (the enzyme activity of cotton-immobilized native and papain modified by 1,2,4-benzenetricarboxylic anhydride and pyromellitic anhydride increased gradually with temperature, and the maximum activity is obtained at 80°C); Carica papaya [Xue 2009]
- 85 °C (immobilized enzyme); Carica papaya [Chiou 1986]

Temperature range:
- 20-90 °C (temperature profile of soluble and immobilized enzyme); Carica papaya [Lei 2004]
- 25-70 °C (25°C: about 65% of maximal activity, 70°C: about 60% of maximal acticity); Carica papaya [Skelton 1968b]
- 25-70 °C (25°C: about 65% of maximal activity, 70°C: about 60% of maximal activity, soluble enzyme); Carica papaya [Zhang 2016]
- 25-90 °C (25°C: about 50% of maximal activity, 90°C: about 70% of maximal activity, papain immobilized on hybrid nanoflowers); Carica papaya [Zhang 2016]
- 30-70 °C (30°C: about 65% of maximal activity, 70°C: about 80% of maximal activity, soluble enzyme); Carica papaya [Homaei 2017]
- 30-80 °C (30°C: about 40% of maximal activity, 80°C: about 80% of maximal activity, enzyme immobilized on multi-walled carbon nanotubes); Carica papaya [Homaei 2017]
- 4-30 °C; Carica papaya [Gul 2006]
- 50-100 °C (50°C: about 35% of maximal activity, 100°C: about 95% of maximal activity, immobilized enzyme); Carica papaya [Chiou 1986]
- 60-80 °C (the activity of immobilized unmodified papain and immobilized benzenetricarboxylic papain are increased stably over a period of 60 to 80°C without significant change); Carica papaya [Xue 2009]
- 80 °C (no hydrolysis at all at temperatures higher than 80°C); Carica papaya [Kim 2012]

pI:
- 4.4 (recombinnat prosegment, isoelectric focusing); Carica papaya [Gutierrez-Gonzalez 2006]

pH stability:
- 1-2 (after 60 min of incubation the immobilized enzyme retains about 98% of its residual activity); Carica papaya [Homaei 2017]
- 1-2 (half life after 60 storage: below 5% free papain, 40% immobilized papain); Carica papaya [Homaei 2014]
- 10 (residual activity: 20% free papain, 50% immobilized papain); Carica papaya [Homaei 2014]
- 2 (residual activity: 10% free papain, 40% immobilized papain); Carica papaya [Homaei 2014]
- 2 (the activity of papain is reduced to 35% at pH 2 and in the absence of detergents, at pH 2 papain exhibits a substantial amount of secondary structure and is relatively less denatured compared with 6 M guanidine hydrochloride but loses the persistent tertiary contacts of the native state); Carica papaya [Naeem 2006]
- 2-7 (25°C, stable at pH 7.0, acid unfolding at pH 2.0); Carica papaya [Naeem 2004]
- 3 (after 60 min of incubation the immobilized enzyme retains about 53% of its residual activity); Carica papaya [Homaei 2017]
- 3 (half life after 60 storage: below 5% free papain, 40% immobilized papain); Carica papaya [Homaei 2014]
- 4 (rapid and irreversible inactivation, at elevated temperatures); Carica papaya [Glazer 1971]
- 4 10 stable; Carica papaya [Menard 1998]
- 4-10 (the enzyme retains more than 80% of initial activity after 30 min incubation at pH 3.0-10.0); Carica papaya [Milosevic 2019]
- 6-11 (the native enzyme rapidly decreases to the relative activity of 70%); Carica papaya [Xue 2009]
- 7 (native papain loses its activity gradually above pH 7.0); Carica papaya [Sangeetha 2006]
- 7-10 (the native papain displaying over 80% of its activity); Carica papaya [Xue 2009]
- 7-10 (the papain modified by by 1,2,4-benzenetricarboxylic anhydride and pyromellitic anhydride displaying over 80% of its activity); Carica papaya [Xue 2009]

Thermal stability:
- temperature and guanidine hydrochloride induced unfolding transitions of papain at pH 2.0 are biphasic, implying independent and sequential unfolding of its two domains. The N-domain unfolds initially; Carica papaya [Sharma 2003]
- the enzyme is stable to heat in the oxidized, inactive form, activity is rapidly lost in presence of 2-mercaptopropionic acid, hippuric acid alters heat stability; Carica papaya [Carty 1964]
- thermal denaturation studies show that the binding of Ca2+ and Mg2+ brings about change in the thermal stability of papain at various concentrations of these metal ions. No significant change in the alpha-helix and beta-sheet structure of the papain upon binding of these metal ions; Carica papaya [Kaul 2002]
- thermal unfolding of the prosegment, in acid medium the enzyme unfolds in a globule-like conformation, irreversible without intermediate states, overview; Carica papaya [Gutierrez-Gonzalez 2006]
- 22 °C (residual activity after 30 storage: 25% free papain, 80% immobilized papain); Carica papaya [Homaei 2014]
- 22 °C (room temperature, pH 8.7, 95% loss of activity after 8 days, then the preparation maintains constant activity over an 86-day period, papain included in porous glass); Carica papaya [Messing 1970]
- 25 °C (pH 3.2, 30 min, 5% loss of activity); Carica papaya [Milosevic 2019]
- 25 °C (pH 7.0, 1 h, 49.8% loss of activity); Carica papaya [Skelton 1968b]
- 30 °C (residual activity: 70% free papain, 40% immobilized papain); Carica papaya [Homaei 2014]
- 35.3 °C (pH 2.0, first transition midpoint in absence of urea); Carica papaya [Edwin 2002]
- 4 °C (residual activity after 30 storage: 0% free papain, 80% immobilized papain); Carica papaya [Homaei 2014]
- 40 °C (pH 7.0, 1 h, 24.9% loss of activity); Carica papaya [Skelton 1968b]
- 40 °C (single disulfide reduced carboxymethylated papain, at neutral pH, the protein started unfolding after 40°C); Carica papaya [Edwin 2000]
- 44.2 °C (pH 2.0, first transition midpoint in presence of 0.8 M urea); Carica papaya [Edwin 2002]
- 45 °C (pH 3.2: inactivation constant: 0.0046/min); Carica papaya [Milosevic 2019]
- 50 °C (oxidized, inactive enzyme, in absence of activator, 67% of the initial activity remains after 28 days); Carica papaya [Carty 1964]
- 50 °C (pH 3.2: inactivation constant: 0.012/min); Carica papaya [Milosevic 2019]
- 51 °C (pH 3.2, Tm-value: 51.34°C); Carica papaya [Milosevic 2019]
- 53.3 °C (pH 2.0, second transition midpoint in absence of urea); Carica papaya [Edwin 2002]
- 55 °C (390 min, the soluble enzyme retains 41.9% of its activity, enzyme immobilized on hybrid nanoflowers retains 77.2% of its activity); Carica papaya [Zhang 2016]
- 55 °C (pH 3.2: inactivation constant: 0.037/min); Carica papaya [Milosevic 2019]
- 56 °C (at pH 2.0, partially reduced papain, single cooperative transition with a midpoint at 55.61°C); Carica papaya [Edwin 2000]
- 60 °C (half-life of wild-type, mutant K174R/V32S and mutant K174R/V32S/G36S is 77, 114, and 171 min, respectively); Carica papaya [Choudhury 2010]
- 60 °C (pH 3.2: inactivation constant: 0.1/min); Carica papaya [Milosevic 2019]
- 60 °C (pH 7.0, 1 h, 33.6% loss of activity); Carica papaya [Skelton 1968b]
- 65 °C (half-life of wild-type, mutant K174R/V32S and mutant K174R/V32S/G36S is 35, 45, and 80 min, respectively); Carica papaya [Choudhury 2010]
- 65 °C (pH 5.0, complete loss of activity after 7 days); Carica papaya [Carty 1964]
- 66.9 °C (pH 2.0, second transition midpoint in presence of 0.8 M urea); Carica papaya [Edwin 2002]
- 70 °C (30 min, the immobilized enzyme is completely stable, while the soluble enzyme loses activity); Carica papaya [Lei 2004]
- 70 °C (pH 7.0, 1 h, 53.9% loss of activity); Carica papaya [Skelton 1968b]
- 70 °C (single disulfide reduced carboxymethylated papain, at neutral pH, midpoint of transition is 70.33°C); Carica papaya [Edwin 2000]
- 70 °C (the native enzyme has a half-life of 6 h at 70°C); Carica papaya [Sangeetha 2006]
- 75 °C (10 min, in 2 mM EDTA solution with 0.08 M Cys, increase in activity); Carica papaya [Chiou 1986]
- 75 °C (2 h, free papain loses 60% of its activity, papain immobilized on the poly(glycidyl methacrylate-co-ethylene dimethylacrylate) monolith loses 10% of its activity); Carica papaya [Luo 2002]
- 75 °C (free enzyme loses 75% of its activity after 300 min incubation at 75°C); Carica papaya [Alpay 2015]
- 75 °C (immobilized enzyme loses 66% of its activity after 300 min incubation at 75°C); Carica papaya [Alpay 2015]
- 75 °C (the native enzyme loses nearly 50% of its activity after heating at 75°C for 40 min, and it retains only 20% activity after heating for 80 min); Carica papaya [Sathish 2007]
- 80 °C (15% activity of immobilized pyromellitic papain after 4 h at pH 8.0); Carica papaya [Xue 2009]
- 80 °C (at 80°C, the enzyme immobilized on multi-walled carbon nanotubes retains more than 70% of the initial activity after 1 h incubation. A nearly complete inactivation of free papain is observed); Carica papaya [Homaei 2017]
- 80 °C (half-life: 18 min (soluble enzyme). Immobilized papain retains 80% of its original activity after 1 h incubation); Carica papaya [Homaei 2015]
- 80 °C (pH 7.0, 1 h, 81.9% loss of activity); Carica papaya [Skelton 1968b]
- 80 °C (total activity losses for the cotton-immobilized unmodified papain and immobilized benzenetricarboxylic papain after 4 at pH 8.0); Carica papaya [Xue 2009]
- 85 °C (10 min, in 2 mM EDTA solution with 0.08 M Cys, increase in activity); Carica papaya [Chiou 1986]
- 90 °C (half life after 60 storage: 5% free papain, 30% immobilized papain); Carica papaya [Homaei 2014]
- 90 °C (half-life: 6 min (soluble enzyme), 40 min (enzyme immobilized by covalent attachment on Sepharose 6B activated by using cyanogen bromide). Immobilized papain retains 45% of its original activity after 1 h incubation); Carica papaya [Homaei 2015]
- 90 °C (pH 7.0, 1 h, 95.3% loss of activity); Carica papaya [Skelton 1968b]
- 90 °C (residual activity: 30% free papain, 80% immobilized papain); Carica papaya [Homaei 2014]
- 90 °C (the enzyme immobilized on multi-walled carbon nanotubes retains above 50% of the initial activity after 1 h incubation while the activity of the free enzyme is completely inactivated after 1 h incubation); Carica papaya [Homaei 2017]
- 95 °C (10 min, in 2 mM EDTA solution with 0.08 M Cys, about 80% loss of activity); Carica papaya [Chiou 1986]

Stability:
- chemical modification using citraconic acid, phthalic acid, maleic acid, and succinic acid leads to an increased thermostability of the enzyme; Carica papaya [Sangeetha 2006]
- compared to free papain, the enzyme non-covalently immobilized on multi-walled carbon nanotubes exhibits significantly improved thermal, pH and recycling stability; Carica papaya [Homaei 2017]
- free papain loses 60% of its activity after 2 h at 75°C, papain immobilized on the poly(glycidyl methacrylate-co-ethylene dimethylacrylate) monolith loses 10% of its activity; Carica papaya [Luo 2002]
- Immobilization of papain after chemical modification increases its stability and reusability in alkaline conditions. After adding of detergent powder in distilled water (final concentration of 5-25 mg/ml) to the proteolytic activity test at 45°C, papains modified by 1,2,4-benzenetricarboxylic anhydride and pyromellitic anhydride are more stable. The immobilized papain modified by pyromellitic anhydride still retains about 40% of its activity in the thickest detergent. For the immobilized unmodified papain, the strong surfactant at 15 and 20 mg/ml causes a significant inhibition of 71% and 86%. At lower concentrations (0-10 mg/ml) of the immobilized papain modified by pyromellitic anhydride applied, there is a very slight decrease in the activity.; Carica papaya [Xue 2009]
- immobilization of papain by covalent attachment on Sepharose 6B activated by using cyanogen bromide brings about significant enhancement of storage and thermal stability and of stability at extreme pHs; Carica papaya [Homaei 2015]
- immobilization of the enzyme on Hiflow supercel, kaolinite clay, leaf mucilage, or starch gel leads to better thermal stability at 60-70°C; Carica papaya [Sangeetha 2006]
- immobilized enzyme does not lose any activity after tereatment with 6 M urea for 270 min, soluble papain loses 81% of its activity after urea treatment; Carica papaya [Kilara 1977]
- immobilized enzyme is stable at 4°C and pH 7.5 for up to 8 months, the soluble enzyme loses activity within 96 h; Carica papaya [Kilara 1977]
- in the presence of 20% (w/v) sorbitol the enzyme retains nearly 65% of its activity after heating at 75°C for 40 min and it retains almost 45% of its activity after heating for 80 min, the maximum effect is seen in the case of 40% (w/v) sorbitol, where the enzyme retains nearly 80 and 70% of its activity after heating at 75°C for 40 and 80 min, respectively, the enzyme also shows increased thermal stability in the presence of sucrose or xylose; Carica papaya [Sathish 2007]
- papain exists in molten globule state at pH 2.0 and in this state protein tends to aggregate in the presence of lower concentrations of guanidine hydrochloride. Such aggregation is prevented if a low concentration of urea is also present in the buffer, in addition, stabilization of the protein is also induced; Carica papaya [Edwin 2002]
- papain immobilized on hybrid nanoflowers retains 88.8% of its initial activity after ten successive cycles of reuse; Carica papaya [Zhang 2016]
- remains fully active after prolonged exposure to 9 M urea; Carica papaya [Glazer 1971]
- retains activity in 8 M urea; Carica papaya [Menard 1998]
- solid state cysteine increases the stability of n-propanol dehydrated, immobilized enzyme in in low-water tert-butanol medium; Carica papaya [Theppakorn 2004]
- temperature and guanidine hydrochloride induced unfolding transitions of papain at pH 2.0 are biphasic, implying independent and sequential unfolding of its two domains. The N-domain unfolds initially; Carica papaya [Sharma 2003]
- the operational stability, expressed as the catalytic half-life reaches about 1 week for the enzyme immobilized on the poly(glycidyl methacrylate-co-ethylene dimethylacrylate) monolith under optimal pH and temperature conditions; Carica papaya [Luo 2002]

References:
[Glazer 1971] Glazer, A.N.; Smith, E.L. Papain and other plant sulfhydryl proteolytic enzymes (1971), The Enzymes, 3rd Ed. (Boyer, P. D. , ed. ), 3, 501-546.
[Groeger 1989] Groeger, U.; Stehle, P.; Furst, P.; Leuchtenberger, W.; Drauz, K. Papain-catalyzed synthesis of dipeptides (1989), Food Biotechnol., 2, 187-198.
[Chiou 1986] Chiou, R.Y.Y.; Beuchat, L.R. Characteristics and application of immobilized papain in a continuous-flow reactor (1986), Biotechnol. Appl. Biochem., 8, 529-536.
[Kilara 1977] Kilara, A.; Shahani, K.M.; Wagner, F.W. Preparation and properties of immobilized papain and lipase (1977), Biotechnol. Bioeng., 14, 1703-1714.
[Messing 1970] Messing, R.A. Insoluble papain prepared by adsorption on porous glass (1970), Enzymologia, 38, 39-42.
[Mitchell 1970] Mitchell, R.E.J.; Chaiken, I.M.; Smith, E.L. The complete amino acid sequence of papain. Additions and corrections (1970), J. Biol. Chem., 245, 3485-3492.
[Menard 1998] Menard, R.; Storer, A.C. Papain (1998), Handbook of proteolytic enzymes (Barrett, A. J. , Rawlings, N. D. , Woessner, J. F. , eds. ) Academic Press, , 555-557.
[Skelton 1968b] Skelton, G.S. Papaya proteinases. I. Temperature-and pH-stability curves (1968), Enzymologia, 35, 270-274.
[Carty 1964] Carty, R.P.; Kirschenbaum, D.M. The papain-catalyzed synthesis of hippuryl anilide (1964), Biochim. Biophys. Acta, 85, 446-461.
[Menard 1990] Menard, R.; Khouri, H.E.; Plouffe, C.; Dupras, R.; Ripoll, D.; Vernet, T.; Tessier, D.C.; Laliberte, F.; Thomas, D.Y.; Storer, A.C. A protein engineering study of the role of aspartate 158 in the catalytic mechanism of papain (1990), Biochemistry, 29, 6706-6713.
[Khouri 1991] Khouri, H.E.; Vernet, T.; Menard, R.; Parlati, F.; Laflamme, P.; Tessier, D.C.; Gour-Salin, B.; Thomas, D.Y.; Storer, A.C. Engineering of papain (1991), Biochemistry, 30, 8929-8936.
[Brocklehurst 1981] Brocklehurst, K.; Baines, B.S.; Kierstan, M.P.J. Papain and other constituents of Carica papaya L (1981), Top. Enzyme Ferment. Biotechnol., 5, 262-335.
[Edwin 2002] Edwin, F.; Sharma, Y.V.; Jagannadham, M.V. Stabilization of molten globule state of papain by urea (2002), Biochem. Biophys. Res. Commun., 290, 1441-1446.
[Edwin 2000] Edwin, F.; Jagannadham, M.V. Single disulfide bond reduced papain exists in a compact intermediate state (2000), Biochim. Biophys. Acta, 1479, 69-82.
[Luo 2002] Luo, Q.; Mao, X.; Kong, L.; Huang, X.; Zou, H. High-performance affinity chromatography for characterization of human immunoglobulin G digestion with papain (2002), J. Chromatogr. B, 776, 139-147.
[Kaul 2002] Kaul, P.; Sathish, H.A.; Prakash, V. Effect of metal ions on structure and activity of papain from Carica papaya (2002), Nahrung, 46, 2-6.
[Sharma 2003] Sharma, Y.V.; Jagannadham, M.V. N-terminal domain unfolds first in the sequential unfolding of papain (2003), Protein Pept. Lett., 10, 83-90.
[Naeem 2004] Naeem, A.; Khan, K.A.; Khan, R.H. Characterization of a partially folded intermediate of papain induced by fluorinated alcohols at low pH (2004), Arch. Biochem. Biophys., 432, 79-87.
[Gutierrez-Gonzalez 2006] Gutierrez-Gonzalez, L.H.; Rojo-Dominguez, A.; Cabrera-Gonzalez, N.E.; Perez-Montfort, R.; Padilla-Zuniga, A.J. Loosely packed papain prosegment displays inhibitory activity (2006), Arch. Biochem. Biophys., 446, 151-160.
[Bratkovic 2005] Bratkovic, T.; Lunder, M.; Popovic, T.; Kreft, S.; Turk, B.; Strukelj, B.; Urleb, U. Affinity selection to papain yields potent peptide inhibitors of cathepsins L, B, H, and K (2005), Biochem. Biophys. Res. Commun., 332, 897-903.
[Vishu Kumar 2005] Vishu Kumar, A.B.; Varadaraj, M.C.; Gowda, L.R.; Tharanathan, R.N. Characterization of chito-oligosaccharides prepared by chitosanolysis with the aid of papain and pronase, and their bactericidal action against Bacillus cereus and Escherichia coli (2005), Biochem. J., 391, 167-175.
[Gul 2006] Gul, S.; Mellor, G.W.; Thomas, E.W.; Brocklehurst, K. Temperature-dependences of the kinetics of reactions of papain and actinidin with a series of reactivity probes differing in key molecular recognition features (2006), Biochem. J., 396, 17-21.
[Theppakorn 2004] Theppakorn, T.; Kanasawud, P.; Halling, P.J. Activity of immobilized papain dehydrated by n-propanol in low-water media (2004), Biotechnol. Lett., 26, 133-136.
[Lei 2004] Lei, H.; Wang, W.; Chen, L.; Li, X.; Yi, B.; Deng, L. The preparation and catalytically active characterization of papain immobilized on magnetic composite microspheres (2004), Enzyme Microb. Technol., 35, 15-21.
[Konno 2004] Konno, K.; Hirayama, C.; Nakamura, M.; Tateishi, K.; Tamura, Y.; Hattori, M.; Kohno, K. Papain protects papaya tress from herbivorous insects: role of cysteine proteases in latex (2004), Plant J., 37, 370-374.
[Naeem 2006] Naeem, A.; Fatima, S.; Khan, R.H. Characterization of partially folded intermediates of papain in presence of cationic, anionic, and nonionic detergents at low pH (2006), Biopolymers, 83, 1-10.
[Theodorou 2007] Theodorou, L.G.; Bieth, J.G.; Papamichael, E.M. The catalytic mode of cysteine proteinases of papain (C1) family (2007), Biores. Technol., 98, 1931-1939.
[Sathish 2007] Sathish, H.A.; Kumar, P.R.; Prakash, V. Mechanism of solvent induced thermal stabilization of papain (2007), Int. J. Biol. Macromol., 41, 383-390.
[Sangeetha 2006] Sangeetha, K.; Abraham, T.E. Chemical modification of papain for use in alkaline medium (2006), J. Mol. Catal. B, 38, 171-177.
[Cornell 2009] Cornell, H.J.; Doherty, W.; Stelmasiak, T. Papaya latex enzymes capable of detoxification of gliadin (2009), Amino Acids, 38, 155-165.
[Diaz-Mochon 2009] Diaz-Mochon, J.J.; Planonth, S.; Bradley, M. From 10,000 to 1: Selective synthesis and enzymatic evaluation of fluorescence resonance energy transfer peptides as specific substrates for chymopapain (2009), Anal. Biochem., 384, 101-105.
[Xue 2009] Xue, Y.; Nie, H.; Zhu, L.; Li, S.; Zhang, H. Immobilization of Modified Papain with Anhydride Groups on Activated Cotton Fabric (2009), Appl. Biochem. Biotechnol., 160, 109-121.
[Su 2009] Su, S.N.; Nie, H.L.; Zhu, L.M.; Chen, T.X. Optimization of adsorption conditions of papain on dye affinity membrane using response surface methodology (2009), Biores. Technol., 100, 2336-2340.
[Redzynia 2009] Redzynia, I.; Ljunggren, A.; Bujacz, A.; Abrahamson, M.; Jaskolski, M.; Bujacz, G. Crystal structure of the parasite inhibitor chagasin in complex with papain allows identification of structural requirements for broad reactivity and specificity determinants for target proteases (2009), FEBS J., 276, 793-806.
[Choudhury 2009] Choudhury, D.; Roy, S.; Chakrabarti, C.; Biswas, S.; Dattagupta, J.K. Production and recovery of recombinant propapain with high yield (2009), Phytochemistry, 70, 465-472.
[Homaei 2010] Homaei, A.A.; Sajedi, R.H.; Sariri, R.; Seyfzadeh, S.; Stevanato, R. Cysteine enhances activity and stability of immobilized papain (2010), Amino Acids, 38, 937-942.
[Choudhury 2010] Choudhury, D.; Biswas, S.; Roy, S.; Dattagupta, J.K. Improving thermostability of papain through structure-based protein engineering (2010), Protein Eng. Des. Sel., 23, 457-467.
[Hu 2012] Hu, W.; Guan, Z.; Deng, X.; He, Y.H. Enzyme catalytic promiscuity: The papain-catalyzed Knoevenagel reaction (2012), Biochimie, 94, 656-661.
[Shokhen 2011] Shokhen, M.; Khazanov, N.; Albeck, A. The mechanism of papain inhibition by peptidyl aldehydes (2011), Proteins, 79, 975-985.
[Homaei 2014] Homaei, A.; Barkheh, H.; Sariri, R.; Stevanato, R. Immobilized papain on gold nanorods as heterogeneous biocatalysts (2014), Amino Acids, 46, 1649-1657.
[Kim 2012] Kim, C.J.; Lee, D.I.; Lee, C.H.; Ahn, I.S. A dityrosine-based substrate for a protease assay: application for the selective assessment of papain and chymopapain activity (2012), Anal. Chim. Acta, 723, 101-107.
[Chalabi 2014] Chalabi, M.; Khademi, F.; Yarani, R.; Mostafaie, A. Proteolytic activities of kiwifruit actinidin (Actinidia deliciosa cv. Hayward) on different fibrous and globular proteins: a comparative study of actinidin with papain (2014), Appl. Biochem. Biotechnol., 172, 4025-4037.
[Chou 2012] Chou, Y.W.; Cheng, S.C.; Lai, H.Y.; Chou, C.Y. Differential domain structure stability of the severe acute respiratory syndrome coronavirus papain-like protease (2012), Arch. Biochem. Biophys., 520, 74-80.
[Rudakova 2014] Rudakova, A.S.; Rudakov, S.V.; Kakhovskaya, I.A.; Shutov, A.D. 11S Storage globulin from pumpkin seeds: regularities of proteolysis by papain (2014), Biochemistry, 79, 820-825.
[Esti 2013] Esti, M.; Benucci, I.; Lombardelli, C.; Liburdi, K.; Garzillo, A. Papain from papaya (Carica papaya L.) fruit and latex: Preliminary characterization in alcoholic-acidic buffer for wine application (2013), Food Bioprod. Process., 91, 595-598.
[Alpay 2015] Alpay, P.; Uygun, D. Usage of immobilized papain for enzymatic hydrolysis of proteins (2015), J. Mol. Catal. B, 111, 56-63.
[Milosevic 2019] Milosevic, J.; Jankovic, B.; Prodanovic, R.; Polovic, N. Comparative stability of ficin and papain in acidic conditions and the presence of ethanol (2019), Amino Acids, 51, 829-838 .
[Roy 2018] Roy, S.; Biswas, S. Asp72 of pro-peptide is an important pH sensor in the zymogen activation process of papain A structural and mechanistic insight (2018), Curr. Sci., 114, 2356-2362 .
[Homaei 2017] Homaei, A.; Samari, F. Investigation of activity and stability of papain by adsorption on multi-wall carbon nanotubes (2017), Int. J. Biol. Macromol., 105, 1630-1635 .
[Homaei 2015] Homaei, A. Enhanced activity and stability of papain immobilized on CNBr-activated sepharose (2015), Int. J. Biol. Macromol., 75, 373-377 .
[Zhang 2016] Zhang, B.; Li, P.; Zhang, H.; Fan, L.; Wang, H.; Li, X.; Tian, L.; Ali, N.; Ali, Z.; Zhang, Q. Papain/Zn3(PO4)2 hybrid nanoflower Preparation, characterization and its enhanced catalytic activity as an immobilized enzyme (2016), RSC Adv., 6, 46702-46710 .